Organism: Homo sapiens
Source: CollecTRI2
Regulator class: DNA-binding transcription factor
Content: signed links from curated resources and from text mining of abstracts (ExTRI2); counts in brackets are statements of an increase or a decrease

Activated targets (16):
- APOA1 (apolipoprotein A1): ExTRI2; PMID 9281617
- E2F1 (E2F transcription factor 1): TFactS, NTNU Curated; PMID 12511608
- FN1 (fibronectin 1): GEREDB; PMID 15525600
- HBZ (hemoglobin subunit zeta): ExTRI2 (2 up, 0 down); PMID 34174920
- HIF1A (hypoxia inducible factor 1 subunit alpha): ExTRI2; PMID 31654748
- IGF1 (insulin like growth factor 1): ExTRI2; PMID 31654748
- MBP (myelin basic protein): ExTRI2; PMID 9727048, 7680034
- MGP (matrix Gla protein): ExTRI2, GEREDB; PMID 16100044
- NTRK2 (neurotrophic receptor tyrosine kinase 2): GEREDB; PMID 8134111
- OXT (oxytocin/neurophysin I prepropeptide): SIGNOR (2 up, 0 down); PMID 6153132
- OXTR (oxytocin receptor): GEREDB; PMID 11694763
- PENK (proenkephalin): GEREDB; PMID 11578528
- SF1 (splicing factor 1): ExTRI2; PMID 27519547
- SFRP2 (secreted frizzled related protein 2): GOA, GEREDB; PMID 19001373
- SLC6A1 (solute carrier family 6 member 1): GEREDB; PMID 17761765
- UCP1 (uncoupling protein 1): ExTRI2; PMID 21652727

Repressed targets (30):
- SERPINC1 (serpin family C member 1): TRRUST; PMID 8910619
- GH1 (growth hormone 1): NTNU Curated (1 up, 1 down); PMID 12878587, 21997736
- ABCA1 (ATP binding cassette subfamily A member 1): NTNU Curated; PMID 14769039
- CD44 (CD44 molecule (IN blood group)): NTNU Curated; PMID 15701601
- KCNQ4 (potassium voltage-gated channel subfamily Q member 4): NTNU Curated; PMID 16803873
- VEGFA (vascular endothelial growth factor A): ExTRI2 (1 up, 1 down); PMID 31654748, 14695215
- PAX5 (paired box 5): ExTRI2; PMID 33267733
- CEBPA (CCAAT enhancer binding protein alpha): ExTRI2; PMID 21474540
- TCF3 (transcription factor 3): ExTRI2; PMID 33267733
- NOX1 (NADPH oxidase 1): GEREDB; PMID 20414976
- MYH7 (myosin heavy chain 7): ExTRI2; PMID 30696455
- PCNA (proliferating cell nuclear antigen): GEREDB; PMID 20414976
- EGFR (epidermal growth factor receptor): TFactS, NTNU Curated; PMID 1584225
- HOXD1 (homeobox D1): GEREDB; PMID 7851655
- MMP1 (matrix metallopeptidase 1): GEREDB; PMID 1682056
- NR1D1 (nuclear receptor subfamily 1 group D member 1): ExTRI2 (0 up, 2 down); PMID 34069457, 1971514, 10710271
- THRB (thyroid hormone receptor beta): ExTRI2, GEREDB (1 up, 1 down); PMID 17761769, 1782215, 9387627
- TSHB (thyroid stimulating hormone subunit beta): ExTRI2 (0 up, 2 down); PMID 22570333
- EBF1 (EBF transcription factor 1): ExTRI2; PMID 33267733
- PDE3A (phosphodiesterase 3A): GEREDB; PMID 7947384
- SLC4A1 (solute carrier family 4 member 1 (Diego blood group)): GEREDB; PMID 2830979
- ESR1 (estrogen receptor 1): GEREDB; PMID 11687272
- TRH (thyrotropin releasing hormone): ExTRI2, TFactS, GEREDB (1 up, 4 down); PMID 9837866, 24747825
- CCND1 (cyclin D1): ExTRI2; PMID 34936295
- KLF9 (KLF transcription factor 9): ExTRI2; PMID 37992217
- CGA (glycoprotein hormones, alpha polypeptide): HTRI, TRRUST, GEREDB, NTNU Curated, DoRothEA_A; PMID 9709914, 20352046
- UCP3 (uncoupling protein 3): ExTRI2 (0 up, 2 down); PMID 21652727
- RARB (retinoic acid receptor beta): ExTRI2, GEREDB (0 up, 2 down); PMID 9482102, 7935490
- CXCL8 (C-X-C motif chemokine ligand 8): ExTRI2; PMID 29101248
- CA2 (carbonic anhydrase 2): ExTRI2, GEREDB, NTNU Curated (1 up, 2 down); PMID 9857194, 2126201, 11314012, 7916146, 11889044, 1682217, 28910278

Targets with no sign in the literature, given a positive sign by the database's default rules (25):
- ABCD2 (ATP binding cassette subfamily D member 2): GEREDB; PMID 18834645
- ATP2A2 (ATPase sarcoplasmic/endoplasmic reticulum Ca2+ transporting 2): ExTRI2; PMID 11159823
- CAMK4 (calcium/calmodulin dependent protein kinase IV): ExTRI2; PMID 9238860
- CDKN2A (cyclin dependent kinase inhibitor 2A): ExTRI2; PMID 29625991
- CTNNB1 (catenin beta 1): ExTRI2, GEREDB, NTNU Curated; PMID 16581794
- CYP27B1 (cytochrome P450 family 27 subfamily B member 1): NTNU Curated; PMID 23307792
- DMTN (dematin actin binding protein): ExTRI2; PMID 28910278
- HCN2 (hyperpolarization activated cyclic nucleotide gated potassium and sodium channel 2): ExTRI2; PMID 11159823
- HCN4 (hyperpolarization activated cyclic nucleotide gated potassium channel 4): ExTRI2; PMID 11159823
- KCNE1 (potassium voltage-gated channel subfamily E regulatory subunit 1): ExTRI2; PMID 19832729
- KDR (kinase insert domain receptor): NTNU Curated; PMID 18006642
- KLF1 (KLF transcription factor 1): ExTRI2; PMID 28910278
- MYH6 (myosin heavy chain 6): TFactS
- MYOD1 (myogenic differentiation 1): ExTRI2; PMID 8127707
- NR3C1 (nuclear receptor subfamily 3 group C member 1): GEREDB; PMID 17129617
- PCP2 (Purkinje cell protein 2): TFactS; PMID 20100814
- PLN (phospholamban): ExTRI2; PMID 26075818
- PLSCR4 (phospholipid scramblase 4): ExTRI2; PMID 35700264
- POR (cytochrome p450 oxidoreductase): HTRI; PMID 21393444
- PPARGC1A (PPARG coactivator 1 alpha): NTNU Curated; PMID 18336995
- PRL (prolactin): GEREDB; PMID 2903439
- RXRB (retinoid X receptor beta): NTNU Curated; PMID 8294402
- STMN1 (stathmin 1): ExTRI2; PMID 20709911
- STX1A (syntaxin 1A): ExTRI2; PMID 11120670
- TH (tyrosine hydroxylase): ExTRI2; PMID 22892567

Regulator: THRA (thyroid hormone receptor alpha)
